Organism: Homo sapiens

Complexes listed under this subunit:
1. [this subunit] x10 [PDB; PDB:8gn8, PDB:8gnb, PDB:8gn7]

Subunit: GJD4